A drug

[Properties]
Formula: C65H92N14O18S2
Exact mass: 1420.6155
Mol weight: 1421.64

[Efficacy]
Diagnostic aid

The drug described above: Edotreotide (USAN/INN)
KEGG drug D03955

[Classification]
New drug approvals in Europe [br08329.html] > European public assessment reports (EPAR) authorised medicine

[Comment]
Diagnosis and staging of tumors expressing somatostatin receptors

[Cross-references]
CAS: 204318-14-9
PubChem: 47205942
LigandBox: D03955
